Complex: SufE complex
Organism: Escherichia coli K-12
Complex Portal accession: CPX-2125
Also called: sulfur acceptor protein complex SufE
Assembly: Homodimer

Sulfur transfer homodimer that accepts the atomic sulfur resulting from the L-cysteine desulfurase activity of SufS (CPX-2124) and further transfers it to the SufBCD scaffold protein complex (CPX-2123). It is a component of the sufABCDSE operon, which is activated and required under specific conditions such as oxidative stress and iron limitation. It plays a role in the iron-sulfur cluster formation on SufBCD.

Properties: The persulfide-forming cysteineCys-51 occurs at the tip of a loop with elevated B-factors, where its side-chain is buried from solvent exposure in a hydrophobic cavity

Gene Ontology: metallo-sulfur cluster assembly (GO:0031163); sulfurtransferase complex (GO:1990228); sulfur carrier activity (GO:0097163)

Components:
- sufE (Cysteine desulfuration protein SufE, UniProt P76194), 2 copies

PDB structures: 1mzg
Evidence: physical interaction evidence used in manual assertion (ECO:0000353); intact:EBI-8793970
References: PMID 15522304, PMID 12941942, PMID 14644425